# The Mycobacterial 4 TMS Phage Holin (MP4 Holin) Family (TC 1.E.40)

Transporter Classification Database family. Class 1: Channels/Pores; subclass 1.E: Holins. Superfamily: Holin Holin IV Superfamily.

A member of the Mycobacterial 4 TMS Phage Holin family was first identified by Catalao et. al (Catalão et al. 2012). This family includes several 4 TMS homologues, all of which are from phage, bacteria and archaea. None of these proteins is functionally characterized. These proteins have their 4 TMSs present in an apparent 2 + 2 TMS arrangement, and the two pairs of 2 TMSs may be duplicates of each other.